Kdr, kinase insert domain receptor (Rattus norvegicus)

Lipid-related gene in the LIPID MAPS Proteome Database (LMP012531). Gene ID 25589. UniProt O08775.

Synonyms: Vegfr-2;
Alternate names: vascular endothelial growth factor receptor 2; FLK-1; fetal liver kinase 1; kinase insert domain protein receptor; protein-tyrosine kinase receptor flk-1; FLK1 kinase insert domain receptor (VEGF receptor 2); FLK1 kinase insert domain receptor (a type III receptor tyrosine kinase) (VEGF receptor 2);
Map Location: chromosome:14
EC Number: 2.7.10.1
Summary: receptor for vascular endothelial growth factor (VEGF) [RGD, Feb 2006]
Catalytic Activity: ATP + a [protein]-L-tyrosine = ADP + a [protein]-L-tyrosine phosphate. {ECO:0000255 PROSITE- ProRule:PRU10028}.
Enzyme Regulation: Present in an inactive conformation in the absence of bound ligand. Binding of VEGFA, VEGFC or VEGFD leads to dimerization and activation by autophosphorylation on tyrosine residues. May be regulated by hydrogen sulfide (H(2)S) levels via a sensitive intracellular disulfide bond (By similarity)
Function: Tyrosine-protein kinase that acts as a cell-surface receptor for VEGFA, VEGFC and VEGFD. Plays an essential role in the regulation of angiogenesis, vascular development, vascular permeability, and embryonic hematopoiesis. Promotes proliferation, survival, migration and differentiation of endothelial cells. Promotes reorganization of the actin cytoskeleton. Isoforms lacking a transmembrane domain may function as decoy receptors for VEGFA, VEGFC and/or VEGFD. Modulates FLT1 and FLT4 signaling by forming heterodimers. Binding of vascular growth factors to isoform 1 leads to the activation of several signaling cascades. Activation of PLCG1 leads to the production of the cellular signaling molecules diacylglycerol and inositol-1,4,5- trisphosphate and the activation of protein kinase C. Mediates activation of MAPK1/ERK2, MAPK3/ERK1 and the MAP kinase signaling pathway, as well as of the AKT1 signaling pathway. Mediates phosphorylation of PIK3R1, the regulatory subunit of phosphatidylinositol 3-kinase, reorganization of the actin cytoskeleton and activation of PTK2/FAK1. Required for VEGFA- mediated induction of NOS2 and NOS3, leading to the production of the signaling molecule nitric oxide (NO) by endothelial cells. Phosphorylates PLCG1. Promotes phosphorylation of FYN, NCK1, NOS3, PIK3R1, PTK2/FAK1 and SRC (By similarity)
Ptm: Autophosphorylated on tyrosine residues upon ligand binding. Autophosphorylation occurs in trans, i.e. one subunit of the dimeric receptor phosphorylates tyrosine residues on the other subunit. Phosphorylation at Tyr-947 is important for interaction with SH2D2A/TSAD and VEGFA-mediated reorganization of the actin cytoskeleton. Phosphorylation at Tyr-1171 is important for interaction with PLCG1 and SHB. Phosphorylation at Tyr-1210 is important for interaction with NCK1 and FYN. Dephosphorylated by PTPRB. Dephosphorylated by PTPRJ at Tyr-797, Tyr-947, Tyr-992, Tyr-1050, Tyr-1055, Tyr-1171 and Tyr-1210 (By similarity)
Ptm: N-glycosylated
Ptm: The inhibitory disulfide bond between Cys-1020 and Cys-1041 may serve as a specific molecular switch for H(2)S-induced modification that regulates VEGFR2 function
Ptm: Ubiquitinated. Tyrosine phosphorylation of the receptor promotes its poly-ubiquitination, leading to its degradation via the proteasome or lysosomal proteases (By similarity)
Similarity: Belongs to the protein kinase superfamily. Tyr protein kinase family. CSF-1/PDGF receptor subfamily
Similarity: Contains 1 protein kinase domain
Similarity: Contains 7 Ig-like C2-type (immunoglobulin-like) domains
Subcellular Location: Cell membrane ; Single-pass type I membrane protein {ECO:0000250}. Cytoplasm . Nucleus {ECO:0000250}. Cytoplasmic vesicle . Early endosome {ECO:0000250}. Cell junction . Note=Detected on caveolae-enriched lipid rafts at the cell surface. Is recycled from the plasma membrane to endosomes and back again. Phosphorylation triggered by VEGFA binding promotes internalization and subsequent degradation. VEGFA binding triggers internalization and translocation to the nucleus. Localized with RAP1A at cell-cell junctions (By similarity)
Subunit: Homodimer in the presence of bound dimeric VEGFA, VEGFC or VEGFD ligands; monomeric in the absence of bound ligands. Can also form heterodimers with FLT1/VEGFR1 and FLT4/VEGFR2. Interacts (tyrosine phosphorylated) with LFYN, NCK1, PLCG1. Interacts (tyrosine-phosphorylated active form preferentially) with DAB2IP (via C2 domain and active form preferentially); the interaction occurs at the late phase of VEGFA response and inhibits KDR/VEGFR2 activity. Interacts with SHBSH2D2A/TSAD, GRB2, MYOF, CBL and PDCD6 (By similarity)
Tissue Specificity: Expressed in the post-pubertal mammary glands
KEGG pathways: Cytokine-cytokine receptor interaction; Endocytosis; Focal adhesion; PI3K-Akt signaling pathway; Proteoglycans in cancer; Rap1 signaling pathway; Ras signaling pathway; VEGF signaling pathway
GO function: ATP binding (IEA); growth factor binding (IMP); vascular endothelial growth factor-activated receptor activity (IMP)
GO process: aging (IEP); angiogenesis (IEA); calcium-mediated signaling using intracellular calcium source (ISS); cellular response to vascular endothelial growth factor stimulus (ISS); embryonic hemopoiesis (ISS); endochondral bone growth (IMP); endothelium development (ISS); hyaluronan metabolic process (IEP); male gonad development (IDA); negative regulation of apoptotic process (ISS); negative regulation of endothelial cell apoptotic process (ISS); negative regulation of neuron apoptotic process (IMP); neuron projection morphogenesis (IMP); peptidyl-tyrosine phosphorylation (ISS); positive regulation of angiogenesis (IDA); positive regulation of calcium-mediated signaling (IMP); positive regulation of cell migration (IMP); positive regulation of cell proliferation (IMP); positive regulation of cytosolic calcium ion concentration (IMP); positive regulation of endothelial cell proliferation (ISS); positive regulation of ERK1 and ERK2 cascade (ISS); positive regulation of long-term neuronal synaptic plasticity (IMP); positive regulation of MAPK cascade (ISS); positive regulation of neurogenesis (IEP); positive regulation of nitric-oxide synthase biosynthetic process (ISS); positive regulation of phosphatidylinositol 3-kinase signaling (IMP); positive regulation of protein phosphorylation (ISS); positive regulation of TOR signaling (IMP); positive regulation of vasculogenesis (ISS); positive regulation of vasodilation (IGI); protein autophosphorylation (IDA); response to drug (IMP); response to hypoxia (IMP); response to oxygen levels (IEP); vascular endothelial growth factor receptor signaling pathway (IMP); vascular endothelial growth factor signaling pathway (IMP); vasculogenesis (ISS)
GO component: cell junction (ISS); cytoplasm (IDA); cytoplasmic vesicle (IEA); endosome (IEA); integral component of plasma membrane (ISS); neuronal cell body (IDA); neuron projection (IDA); nucleus (IEA); plasma membrane (IDA)
Domains: Immunoglobulin I-set; Immunoglobulin subtype; Immunoglobulin subtype 2; Immunoglobulin-like domain; Immunoglobulin-like fold; Protein kinase domain; Protein kinase, ATP binding site; Protein kinase-like domain; Serine-threonine/tyrosine-protein kinase catalytic domain; Tyrosine-protein kinase, active site; Tyrosine-protein kinase, catalytic domain; Tyrosine-protein kinase, receptor class III, conserved site; VEGFR2_rcpt